Pathway figure: IFN signaling by the Jak-Stat pathway
Paper: Antiviral Actions of Interferons. Charles E. Samuel. Clin Microbiol Rev. 2001 Oct;14(4):778-809. PMC89003, F2
Possible Homo sapiens genes, matched automatically to the figure's text: TYK2, JAK1, JAK2, STAT1, IFNAR2, IFNGR1

Caption: Schematic of IFN signaling by the Jak-Stat pathway. The signaling process is initiated by binding of the IFN ligand to its cognate receptor subunits. IFN-α and IFN-β are depicted by the diamond, and IFN-γ is depicted by the sphere. IFN binding leads to activation of overlapping pairs of Jak and Stat transcription factors by tyrosine phosphorylation. The Jak-1 and Tyk-2 kinases are activated by IFN-α/β, which leads to the phosphorylation and dimerization of the Stat-1 (p91) and Stat-2 (p113) proteins and subsequent translocation, along with IRF-9 (p48), to the nucleus. The complex of these three proteins, known as IFN-stimulated gene factor 3 (ISGF-3), activates the transcription of IFN-α/β–inducible genes through the ISRE. The Jak-1 and Jak-2 kinases are activated by IFN-γ, which leads to the phosphorylation and homodimerization of the Stat-1 protein and subsequent translocation to the nucleus. The Stat-1 dimer complex, known as GAF for gamma activation factor, activates the transcription of IFN-γ inducible genes through the GAS enhancer element.
